iCHOv1: UNASSIGNED
Organism: Cricetulus griseus
140 reactions and 11 genes.

1. RE2848 (RE2848C)
   3 Cervonic acid, C22:6 n-3 + 5 H+ + 5 Superoxide anion <=> 3 11-peroxy-docosahexaenoate + 4 H2O  (cytosol)

2. RE2849 (RE2849C)
   3 Cervonic acid, C22:6 n-3 + 5 H+ + 5 Superoxide anion <=> 3 7-peroxy-docosahexaenoate + 4 H2O  (cytosol)

3. RE2850 (RE2850C)
   3 Cervonic acid, C22:6 n-3 + 5 H+ + 5 Superoxide anion <=> 3 14-peroxy-docosahexaenoate + 4 H2O  (cytosol)

4. RE2851 (RE2851C)
   3 Cervonic acid, C22:6 n-3 + 5 H+ + 5 Superoxide anion <=> 3 17-peroxy-docosahexaenoate + 4 H2O  (cytosol)

5. RE2853 (RE2853C)
   3 Cervonic acid, C22:6 n-3 + 5 H+ + 5 Superoxide anion <=> 3 16-peroxy-docosahexaenoate + 4 H2O  (cytosol)

6. RE2854 (RE2854C)
   3 Cervonic acid, C22:6 n-3 + 5 H+ + 5 Superoxide anion <=> 3 8-peroxy-docosahexaenoate + 4 H2O  (cytosol)

7. RE2856 (RE2856C)
   5 Cervonic acid, C22:6 n-3 + 7 O2 => 4 11-peroxy-docosahexaenoate + 4-hydroperoxy-H4-neuroprostane + 2 H2O  (cytosol)

8. RE2864 (RE2864C)
   4-hydroperoxy-H4-neuroprostane + 2 H+ <=> 4-hydroxy-D4-neuroprostane + H2O  (cytosol)

9. RE2865 (RE2865C)
   4-hydroperoxy-H4-neuroprostane + 2 H+ <=> 4-hydroxy-E4-neuroprostane + H2O  (cytosol)

10. RE2857 (RE2857C)
   5 Cervonic acid, C22:6 n-3 + 7 O2 => 4 11-peroxy-docosahexaenoate + 7-hydroperoxy-H4-neuroprostane + 2 H2O  (cytosol)

11. RE2866 (RE2866C)
   7-hydroperoxy-H4-neuroprostane + L-Ascorbate <=> 7-hydroxy-E4-neuroprostane + Dehydroascorbate + H2O  (cytosol)

12. RE2867 (RE2867C)
   7-hydroperoxy-H4-neuroprostane + L-Ascorbate <=> 7-hydroxy-D4-neuroprostane + Dehydroascorbate + H2O  (cytosol)

13. RE2868 (RE2868C)
   11-hydroperoxy-H4-neuroprostane + L-Ascorbate <=> 11-hydroxy-E4-neuroprostane + Dehydroascorbate + H2O  (cytosol)

14. RE2869 (RE2869C)
   11-hydroperoxy-H4-neuroprostane + L-Ascorbate <=> 11-hydroxy-D4-neuroprostane + Dehydroascorbate + H2O  (cytosol)

15. RE2870 (RE2870C)
   10-hydroperoxy-H4-neuroprostane + L-Ascorbate <=> 10-hydroxy-E4-neuroprostane + Dehydroascorbate + H2O  (cytosol)

16. RE2871 (RE2871C)
   10-hydroperoxy-H4-neuroprostane + L-Ascorbate <=> 10-hydroxy-D4-neuroprostane + Dehydroascorbate + H2O  (cytosol)

17. RE2872 (RE2872C)
   14-hydroperoxy-H4-neuroprostane + L-Ascorbate <=> 14-hydroxy-E4-neuroprostane + Dehydroascorbate + H2O  (cytosol)

18. RE2873 (RE2873C)
   14-hydroperoxy-H4-neuroprostane + L-Ascorbate <=> 14-hydroxy-D4-neuroprostane + Dehydroascorbate + H2O  (cytosol)

19. RE2874 (RE2874C)
   13-hydroperoxy-H4-neuroprostane + L-Ascorbate <=> 13-hydroxy-E4-neuroprostane + Dehydroascorbate + H2O  (cytosol)

20. RE2878 (RE2878C)
   20-hydroperoxy-H4-neuroprostane + L-Ascorbate <=> 20-hydroxy-D4-neuroprostane + Dehydroascorbate + H2O  (cytosol)

21. RE2880 (RE2880C)
   20-hydroperoxy-H4-neuroprostane + L-Ascorbate <=> 20-hydroxy-E4-neuroprostane + Dehydroascorbate + H2O  (cytosol)

22. RE2858 (RE2858C)
   5 Cervonic acid, C22:6 n-3 + 7 O2 => 4 14-peroxy-docosahexaenoate + 10-hydroperoxy-H4-neuroprostane + 2 H2O  (cytosol)

23. RE2859 (RE2859C)
   5 Cervonic acid, C22:6 n-3 + 7 O2 => 4 7-peroxy-docosahexaenoate + 11-hydroperoxy-H4-neuroprostane + 2 H2O  (cytosol)

24. RE2861 (RE2861C)
   5 Cervonic acid, C22:6 n-3 + 7 O2 => 4 17-peroxy-docosahexaenoate + 13-hydroperoxy-H4-neuroprostane + 2 H2O  (cytosol)

25. RE2875 (RE2875C)
   13-hydroperoxy-H4-neuroprostane + 2 H+ <=> 13-hydroxy-D4-neuroprostane + H2O  (cytosol)

26. RE2862 (RE2862C)
   5 Cervonic acid, C22:6 n-3 + 7 O2 => 4 16-peroxy-docosahexaenoate + 20-hydroperoxy-H4-neuroprostane + 2 H2O  (cytosol)

27. RE2863 (RE2863C)
   5 Cervonic acid, C22:6 n-3 + 7 O2 => 4 14-peroxy-docosahexaenoate + 17-hydroperoxy-H4-neuroprostane + 2 H2O  (cytosol)

28. RE2876 (RE2876C)
   17-hydroperoxy-H4-neuroprostane + 2 H+ <=> 17-hydroxy-E4-neuroprostane + H2O  (cytosol)

29. RE2877 (RE2877C)
   17-hydroperoxy-H4-neuroprostane + 2 H+ <=> 17-hydroxy-D4-neuroprostane + H2O  (cytosol)

30. R group phosphotase 1 (R_group_phosphotase_1)
   Rtotal c + ATP + CoA => Rtotalcoa c + AMP + Diphosphate  (cytosol)

31. R group phosphotase 2 (R_group_phosphotase_2)
   R total 2 position + ATP + CoA => Rtotal2coa c + AMP + Diphosphate  (cytosol)

32. R group phosphotase 3 (R_group_phosphotase_3)
   R total 3 position + ATP + CoA => Rtotal3coa c + AMP + Diphosphate  (cytosol)

33. CMP-N-acetylneuraminate,ferrocytochrome-b5:oxygen oxidoreductase (N-acetyl-hydroxylating) Aminosugars metabolism EC:1.14.18.2 (r0267)
   CMP-N-acetylneuraminate + H+ + NADH + O2 => (2R,4S,5R,6R)-2-[({[(2R,3S,4R,5R)-5-(4-amino-2-oxo-1,2-dihydropyrimidin-1-yl)-3,4-dihydroxyoxolan-2-yl]methoxy}phosphinato)oxy]-4-hydroxy-5-(2-hydroxyacetamido)-6-[(1R,2R)-1,2,3-trihydroxypropyl]oxane-2-carboxylate + H2O + NAD+  (cytosol)

34. CTP:N-acylneuraminate cytidylyltransferase Aminosugars metabolism EC:2.7.7.43 (r0668)
   NeuNGc + CTP <=> (2R,4S,5R,6R)-2-[({[(2R,3S,4R,5R)-5-(4-amino-2-oxo-1,2-dihydropyrimidin-1-yl)-3,4-dihydroxyoxolan-2-yl]methoxy}phosphinato)oxy]-4-hydroxy-5-(2-hydroxyacetamido)-6-[(1R,2R)-1,2,3-trihydroxypropyl]oxane-2-carboxylate + Diphosphate  (cytosol)

35. Cytidine monophospho-N-acetylneuraminic acid hydroxylase EC:1.14.18.2 (r0268)
   CMP-N-acetylneuraminate + H+ + NADPH + O2 => (2R,4S,5R,6R)-2-[({[(2R,3S,4R,5R)-5-(4-amino-2-oxo-1,2-dihydropyrimidin-1-yl)-3,4-dihydroxyoxolan-2-yl]methoxy}phosphinato)oxy]-4-hydroxy-5-(2-hydroxyacetamido)-6-[(1R,2R)-1,2,3-trihydroxypropyl]oxane-2-carboxylate + H2O + NADP+  (cytosol)

36. Acetate:CoA ligase (AMP-forming) Pyruvate metabolism EC:6.2.1.1 (r0097)
   Acetate + ATP + H+ => Acetyl adenylate + Diphosphate  (cytosol)

37. Acetyl adenylate:CoA ligase (AMP-forming) Pyruvate metabolism EC:6.2.1.1 (r0068)
   Acetyl adenylate + CoA => Acetyl-CoA + AMP + H+  (cytosol)

38. Citrate hydro-lyase Citrate cycle (TCA cycle) / Glyoxylate and dicarboxylate metabolism EC:4.2.1.4 (r0317)
   Citrate <=> Cis-aconitate(3-); (1Z)-prop-1-ene-1,2,3-tricarboxylat + H2O  (mitochondria)

39. Isocitrate hydro-lyase Citrate cycle (TCA cycle) / Glyoxylate and dicarboxylate metabolism EC:4.2.1.3 (r0426)
   Isocitrate <=> Cis-aconitate(3-); (1Z)-prop-1-ene-1,2,3-tricarboxylat + H2O  (mitochondria)

40. Propanoate:CoA ligase (AMP-forming) Propanoate metabolism EC:6.2.1.1 EC:6.2.1.17 (r0318)
   ATP + H+ + Propionate (n-C3:0) => Propinol adenylate + Diphosphate  (cytosol)

41. Propinol adenylate:CoA ligase (AMP-forming) Propanoate metabolism EC:6.2.1.17 EC:6.2.1.1 (r0220)
   Propinol adenylate + CoA <=> AMP + 2 H+ + Propanoyl-CoA  (cytosol)

42. Propanoate:CoA ligase (AMP-forming) Propanoate metabolism EC:6.2.1.1 EC:6.2.1.17 (r0319)
   ATP + H+ + Propionate (n-C3:0) => Propinol adenylate + Diphosphate  (mitochondria)

43. Propinol adenylate:CoA ligase (AMP-forming) Propanoate metabolism EC:6.2.1.17 (r0221)
   Propinol adenylate + CoA <=> AMP + 2 H+ + Propanoyl-CoA  (mitochondria)

44. Lactose 6-phosphate galactohydrolase Galactose metabolism EC:3.2.1.23 (r0380)
   Lactose-6P + H2O <=> Lactose + Phosphate  (extracellular space)

45. Pyruvate:[dihydrolipoyllysine-residue acetyltransferase]-lipoyllysine 2-oxidoreductase (decarboxylating, acceptor-acetylating) EC:1.2.4.1 (r0383)
   H+ + Lipoamide + Pyruvate => S-Acetyldihydrolipoamide + CO2  (mitochondria)

46. Acetyl-CoA:enzyme N6-(dihydrolipoyl)lysine S-acetyltransferase Glycolysis / Gluconeogenesis / Alanine and aspartate metabolism / Pyruvate metabolism EC:2.3.1.12 (r0555), EC 2.3.1.168
   S-Acetyldihydrolipoamide + CoA => Acetyl-CoA + Dihydrolipoamide  (mitochondria)

47. Succinyl-CoA:enzyme N6-(dihydrolipoyl)lysine S-succinyltransferase Citrate cycle (TCA cycle) EC:2.3.1.61 (r0556)
   Dihydrolipoamide + Succinyl-CoA <=> S-Succinyldihydrolipoamide + CoA  (mitochondria)

48. 2-oxoglutarate dehydrogenase E1 component Citrate cycle (TCA cycle) EC:1.2.4.2 (r0620)
   3-Carboxy-1-hydroxypropyl-ThPP + Lipoamide <=> S-Succinyldihydrolipoamide + Thiamine diphosphate  (mitochondria)

49. 2-oxoglutarate dehydrogenase E1 component Citrate cycle (TCA cycle) EC:1.2.4.2 (r0163)
   2-Oxoglutarate + H+ + Thiamine diphosphate => 3-Carboxy-1-hydroxypropyl-ThPP + CO2  (mitochondria)

50. 3-methyl-2-oxobutanoate:[dihydrolipoyllysine-residue (2-methylpropanoyl)transferase] lipoyllysine 2-oxidoreductase (decarboxylating, acceptor-2-methylpropanoylating) EC:1.2.4.4 (r0385)
   3-Methyl-2-oxobutanoate + H+ + Lipoamide => S-(2-Methylpropanoyl)-dihydrolipoamide + CO2  (mitochondria)

51. 4-methyl-2-oxopentanoate:[dihydrolipoyllysine-residue (2-methylpropanoyl)transferase] lipoyllysine 2-oxidoreductase (decarboxylating, acceptor-2-methylpropanoylating) EC:1.2.4.4 (r0386)
   4-Methyl-2-oxopentanoate + H+ + Lipoamide => S-(3-Methylbutanoyl)-dihydrolipoamide + CO2  (mitochondria)

52. 3-methylbutanoyl-CoA:enzyme N6-(dihydrolipoyl)lysine S-(3-methylbutanoyl)transferase Valine, leucine and isoleucine degradation EC:2.3.1.168 (r0656)
   S-(3-Methylbutanoyl)-dihydrolipoamide + CoA => Dihydrolipoamide + Isovaleryl-CoA  (mitochondria)

53. Isomaltose 6-alpha-D-glucanohydrolase Starch and sucrose metabolism EC:3.2.1.10 (r0390)
   Isomaltose + H2O <=> 2 D-Glucose  (extracellular space)

54. 3-Ketolactose galactohydrolase Galactose metabolism EC:3.2.1.23 (r0737)
   3-Ketolactose + H2O <=> 3-Keto-beta-D-galactose + D-Glucose  (extracellular space)

55. D-Glyceraldehyde dehydrogenase (GLYALDDr), EC 1.2.1.3
   D-Glyceraldehyde + H2O + NAD+ <=> (R)-Glycerate + 2 H+ + NADH  (cytosol)

56. Glycerate kinase (GLYCK), EC 2.7.1.31
   ATP + (R)-Glycerate => 3-Phospho-D-glycerate + ADP + H+  (cytosol)
   Genes: Glyctk

57. Glycerone phosphate phosphohydrolase (alkaline optimum) EC:3.1.3.1 (r0242), EC 3.1.3.2
   Dihydroxyacetone phosphate + H2O <=> Dihydroxyacetone + Phosphate  (extracellular space)

58. Glycerol:NADP+ oxidoreductase Glycerolipid metabolism EC:1.1.1.72 EC:1.1.1.2 (r0246), EC 1.1.1.372, 1.1.1.21
   Glycerol + NADP+ => D-Glyceraldehyde + H+ + NADPH  (mitochondria)

59. D-Glyceraldehyde:NAD+ oxidoreductase Glycerolipid metabolism EC:1.2.1.3 (r0393)
   D-Glyceraldehyde + H2O + NAD+ => (R)-Glycerate + 2 H+ + NADH  (mitochondria)

60. ATP:(R)-glycerate 3-phosphotransferase Glycine, serine and threonine metabolism EC:2.7.1.31 (r0340)
   ATP + (R)-Glycerate => 3-Phospho-D-glycerate + ADP + H+  (mitochondria)
   Genes: Glyctk

61. N-acetylneuraminate,ferrocytochrome-b5:oxygen oxidoreductase (N-acetyl-hydroxylating) Aminosugars metabolism EC:1.14.18.2 (r0400)
   3 N-Acetylneuraminate + H2O + NAD+ + O2 => 3 NeuNGc + H+ + NADH  (cytosol)

62. Gentisate aldehyde:NAD+ oxidoreductase Tyrosine metabolism EC:1.2.1.29 (r0558), EC 1.2.3.1
   Gentisate aldehyde + H2O + NAD+ <=> 2,5-dihydroxybenzoate + 2 H+ + NADH  (cytosol)

63. Aldehyde oxidase Tyrosine metabolism EC:1.2.3.1 (r0559), EC 1.2.1.29
   Gentisate aldehyde + H2O + O2 => 2,5-dihydroxybenzoate + Hydrogen peroxide + H+  (cytosol)

64. ATP:Sedoheptulose 7-phosphate 1-phosphotransferase EC:2.7.1.11 (r0408)
   ATP + Sedoheptulose 7-phosphate => Sedoheptulose 1,7-bisphosphate(4-) + ADP + H+  (cytosol)

65. Sedoheptulose 1,7-bisphosphate D-glyceraldehyde-3-phosphate-lyase Carbon fixation EC:4.1.2.13 (r0407)
   Sedoheptulose 1,7-bisphosphate(4-) <=> Dihydroxyacetone phosphate + D-Erythrose 4-phosphate  (cytosol)

66. UTP:Sedoheptulose 7-phosphate 1-phosphotransferase EC:2.7.1.11 (r0409)
   Sedoheptulose 7-phosphate + UTP => Sedoheptulose 1,7-bisphosphate(4-) + H+ + UDP  (cytosol)

67. Isocitrate:NADP+ oxidoreductase (decarboxylating) Citrate cycle (TCA cycle) EC:1.1.1.42 (r0422)
   Isocitrate + NADP+ <=> Oxalatosuccinate(3-) + H+ + NADPH  (cytosol)

68. Oxalosuccinate:NADP+ oxidoreductase (decarboxylating) Citrate cycle (TCA cycle) EC:1.1.1.42 (r0082)
   Oxalatosuccinate(3-) + H+ <=> 2-Oxoglutarate + CO2  (cytosol)

69. Isocitrate:NADP+ oxidoreductase (decarboxylating) Citrate cycle (TCA cycle) EC:1.1.1.42 (r0423)
   Isocitrate + NADP+ <=> Oxalatosuccinate(3-) + H+ + NADPH  (mitochondria)

70. Oxalosuccinate:NADP+ oxidoreductase (decarboxylating) Citrate cycle (TCA cycle) EC:1.1.1.42 (r0083)
   Oxalatosuccinate(3-) + H+ <=> 2-Oxoglutarate + CO2  (mitochondria)
   Genes: Idh1 or Idh3a or Idh3b or Idh3g

71. 2-oxoglutarate:[dihydrolipoyllysine-residue succinyltransferase]-lipoyllysine 2-oxidoreductase (decarboxylating, acceptor-succinylating) EC:1.2.4.2 (r0384)
   2-Oxoglutarate + H+ + Lipoamide => S-Succinyldihydrolipoamide + CO2  (mitochondria)

72. EC:1.1.1.42 (r0425)
   Isocitrate + NAD+ <=> Oxalatosuccinate(3-) + H+ + NADH  (mitochondria)

73. Isocitrate:NADP+ oxidoreductase (decarboxylating) Citrate cycle (TCA cycle) EC:1.1.1.42 (r0424)
   Isocitrate + NADP+ <=> Oxalatosuccinate(3-) + H+ + NADPH  (peroxisome/glyoxysome)

74. Oxalosuccinate:NADP+ oxidoreductase (decarboxylating) Citrate cycle (TCA cycle) EC:1.1.1.42 (r0084)
   Oxalatosuccinate(3-) + H+ <=> 2-Oxoglutarate + CO2  (peroxisome/glyoxysome)
   Genes: Idh2

75. 4-Nitrophenyl phosphate phosphohydrolase gamma-Hexachlorocyclohexane degradation EC:3.1.3.2 EC:3.1.3.41 EC:3.1.3.1 (r0587)
   4-nitrophenyl phosphate(2-) + H2O <=> 4-Nitrophenol + Phosphate  (extracellular space)

76. L-Fucose ketol-isomerase Fructose and mannose metabolism EC:5.3.1.25 (r0598), EC 5.3.1.3
   L-Fucose => L-Fuculose  (cytosol)

77. CTP:D-Tagatose 6-phosphate 1-phosphotransferase Galactose metabolism EC:2.7.1.11 (r0610)
   D-tagatofuranose 6-phosphate(2-) + CTP => D-tagatofuranose 1,6-bisphosphate(4-) + CDP + H+  (cytosol)

78. ITP:D-Tagatose 6-phosphate 1-phosphotransferase Galactose metabolism EC:2.7.1.11 (r0611)
   D-tagatofuranose 6-phosphate(2-) + ITP => D-tagatofuranose 1,6-bisphosphate(4-) + H+ + IDP  (cytosol)

79. 2-Oxoadipate:lipoamde 2-oxidoreductase(decarboxylating and acceptor-succinylating) Lysine degradation EC:1.2.4.2 (r0451)
   2 Oxoadipate + H+ + Lipoamide => S-Glutaryldihydrolipoamide + CO2  (mitochondria)

80. Glutaryl-CoA:dihydrolipoamide S-succinyltransferase Lysine degradation EC:2.3.1.61 (r0557)
   S-Glutaryldihydrolipoamide + CoA => Dihydrolipoamide + Glutaryl-CoA mitochondria  (mitochondria)

81. Galactosylglycerol galactohydrolase Galactose metabolism EC:3.2.1.22 EC:3.2.1.23 (r0627)
   Galactosylglycerol + H2O <=> D-Galactose + Glycerol  (extracellular space)

82. D-Galactosyl-N-acetyl-D-galactosaminyl-(N-acetylneuraminyl)-D- galactosyl-D-glucosylceramide galactohydrolase EC:3.2.1.23 (r1411)
   GM1-pool + H2O <=> GM2-pool + D-Galactose  (extracellular space)

83. L-Histidine:4-aminobutanoate ligase (AMP-forming) Urea cycle and metabolism of amino groups EC:6.3.2.11 (r0465)
   4-Aminobutanoate + ATP + L-Histidine => Homocarnosine + AMP + H+ + Diphosphate  (cytosol)

84. (S)-Methylmalonate semialdehyde:NAD+ oxidoreductase Valine, leucine and isoleucine degradation EC:1.2.1.3 (r0642)
   2-Methyl-3-oxopropanoate + H2O + NAD+ <=> Methylmalonate + 2 H+ + NADH  (cytosol)

85. (S)-Methylmalonate semialdehyde:oxygen oxidoreductase Valine, leucine and isoleucine degradation EC:1.2.3.1 (r0644)
   2-Methyl-3-oxopropanoate + H2O + O2 => Methylmalonate + Hydrogen peroxide + H+  (cytosol)
   Genes: LOC100765484 or LOC100765774

86. (5-Glutamyl)-peptide:amino-acid 5-glutamyltransferase Cyanoamino acid metabolism EC:2.3.2.2 (r0648)
   L-3-Cyanoalanine + L-Glutamate + H+ <=> Gamma-Glutamyl-beta-cyanoalanine + H2O  (extracellular space)

87. (5-Glutamyl)-peptide:amino-acid 5-glutamyltransferase Cyanoamino acid metabolism EC:2.3.2.2 (r0649)
   L-3-Cyanoalanine + L-Glutamate + H+ <=> Gamma-Glutamyl-3-aminopropiononitrile + CO2 + H2O  (extracellular space)

88. Phenylacetaldehyde:NAD+ oxidoreductase Phenylalanine metabolism / Styrene degradation EC:1.2.1.5 EC:1.2.1.39 (r0546)
   H2O + NAD+ + Phenylacetaldehyde <=> 2 H+ + NADH + Phenylacetic acid  (mitochondria)

89. Aldehyde:NADP+ oxidoreductase Phenylalanine metabolism EC:1.2.1.5 (r0548), EC 1.2.1.19
   H2O + NADP+ + Phenylacetaldehyde <=> 2 H+ + NADPH + Phenylacetic acid  (mitochondria)

90. (S)-3-Methyl-2-oxopentanoate:[dihydrolipoyllysine-residue (2-methylpropanoyl)transferase] lipoyllysine 2-oxidoreductase (decarboxylating, acceptor-2-methylpropanoylating) EC:1.2.4.4 (r0670)
   (S)-3-Methyl-2-oxopentanoate + H+ + Lipoamide => S-(2-Methylbutanoyl)-dihydrolipoamide + CO2  (mitochondria)

91. (S)-2-methylbutanoyl-CoA:enzyme N6-(dihydrolipoyl)lysine S-(2-methylbutanoyl)transferase Valine, leucine and isoleucine degradation EC:2.3.1.168 (r0604)
   S-(2-Methylbutanoyl)-dihydrolipoamide + CoA => 2-Methylbutanoyl-CoA + Dihydrolipoamide  (mitochondria)

92. Spontaneous reaction (r0795)
   Hydroxidodioxidosulfidosulfate(1-) + H2O => Hydrosulfide + 2 H+ + Sulfate  (cytosol)

93. 2-Amino-4-hydroxy-6-(erythro-1,2,3-trihydroxypropyl) dihydropteridine triphosphate phosphohydrolase (alkaline optimum) Folate biosynthesis EC:3.1.3.1 (r0707)
   2-Amino-4-hydroxy-6-(erythro-1,2,3-trihydroxypropyl)dihydropteridine triphosphate + 3 H2O <=> Dihydroneopterin + 2 H+ + 3 Phosphate  (extracellular space)

94. Virtual reaction/potential definition (r0800)
   7 S-Adenosyl-L-methionine + 2 H2O => 6 Activated methyl group + 7 S-Adenosyl-L-homocysteine + CO2 + 7 H+  (cytosol)

95. (S)-3-Hydroxyhexadecanoyl-CoA hydro-lyase Fatty acid elongation in mitochondria / Fatty acid metabolism EC:4.2.1.17 (r0716)
   H2O + Trans-Hexadec-2-enoyl-CoA => 3-hydroxyhexadecanoylcoa  (mitochondria)

96. 3,4-Dihydroxymandelaldehyde:NAD+ oxidoreductase Tyrosine metabolism EC:1.2.1.5 (r0752)
   3,4-Dihydroxymandelaldehyde + H2O + NAD+ <=> 3,4-Dihydroxymandelate + 2 H+ + NADH  (mitochondria)
   Genes: Aldh2 or LOC100757371 or Aldh1b1

97. 3,4-Dihydroxymandelaldehyde:NADP+ oxidoreductase Tyrosine metabolism EC:1.2.1.5 (r0753)
   3,4-Dihydroxymandelaldehyde + H2O + NADP+ <=> 3,4-Dihydroxymandelate + 2 H+ + NADPH  (mitochondria)

98. 3-Methoxy-4-hydroxyphenylacetaldehyde:NAD+ oxidoreductase Tyrosine metabolism EC:1.2.1.5 (r0754)
   3-Methoxy-4-hydroxyphenylacetaldehyde + H2O + NAD+ <=> 2 H+ + Homovanillate + NADH  (mitochondria)

99. 3-Methoxy-4-hydroxyphenylacetaldehyde:NADP+ oxidoreductase Tyrosine metabolism EC:1.2.1.5 (r0755)
   3-Methoxy-4-hydroxyphenylacetaldehyde + H2O + NADP+ <=> 2 H+ + Homovanillate + NADPH  (mitochondria)
   Genes: Aldh2 or LOC100757371 or Aldh1b1

100. 3-Methoxy-4-hydroxyphenylglycolaldehyde:NAD+ oxidoreductase Tyrosine metabolism EC:1.2.1.5 (r0756)
   3-Methoxy-4-hydroxyphenylglycolaldehyde + H2O + NAD+ <=> 3-Methoxy-4-hydroxymandelate + 2 H+ + NADH  (mitochondria)
   Genes: Aldh2 or LOC100757371 or Aldh1b1

101. 3-Methoxy-4-hydroxyphenylglycolaldehyde:NADP+ oxidoreductase Tyrosine metabolism EC:1.2.1.5 (r0757)
   3-Methoxy-4-hydroxyphenylglycolaldehyde + H2O + NADP+ <=> 3-Methoxy-4-hydroxymandelate + 2 H+ + NADPH  (mitochondria)
   Genes: Aldh2 or LOC100757371 or Aldh1b1

102. Uroporphyrinogen I carboxy-lyase Porphyrin and chlorophyll metabolism EC:4.1.1.37 (r0774)
   Uroporphyrinogen I(8-) + 4 H+ <=> 4 CO2 + Coproporphyrinogen I  (extracellular space)

103. Formamidopyrimidine nucleoside triphosphate 7,8-8,9-dihydrolase Folate biosynthesis EC:3.5.4.16 (r0775)
   Formamidopyrimidine nucleoside triphosphate + H2O <=> 2,5-Diaminopyrimidine nucleoside triphosphate + Formate + 5 H+  (cytosol)

104. Citrate oxaloacetate-lyase ((pro-3S)-CH2COO- -->acetate) Citrate cycle (TCA cycle) EC:4.1.3.6 (r1109)
   Citrate <=> Acetate + Oxaloacetate  (mitochondria)

105. Virtual reaction/potential definition (r1327)
   NADPH <=> NADPH-redox-potential + NADP+  (mitochondria)

106. Virtual reaction/potential definition (r1328)
   NADPH <=> NADPH-redox-potential + NADP+  (peroxisome/glyoxysome)

107. Virtual reaction/potential definition (r1329)
   FADH2 <=> FADH-redox-potential + FAD  (cytosol)

108. Virtual reaction/potential definition (r1332)
   3'-Phosphoadenylyl sulfate <=> Activated-sulphur + Adenosine 3',5'-bisphosphate  (cytosol)

109. S-(hydroxymethyl)glutathione synthase Methane metabolism EC:4.4.1.22 (r1377)
   Formaldehyde + Reduced glutathione <=> S-(hydroxymethyl)glutathione(1-)  (cytosol)

110. S-(hydroxymethyl)glutathione dehydrogenase Methane metabolism EC:1.1.1.284 (r1378)
   S-(hydroxymethyl)glutathione(1-) + NAD+ <=> S-Formylglutathione + H+ + NADH  (cytosol)

111. EC:3.1.1.13 (r1173)
   Cholesterol-ester-palm + H2O => Chsterol c + H+ + Hexadecanoate (n-C16:0)  (lysosome)

112. EC:3.1.1.13 (r1178)
   Cholesterol-ester-ol + H2O => Chsterol c + H+ + Octadecenoate (n-C18:1)  (lysosome)

113. EC:3.1.1.13 (r1180)
   Cholesterol-ester-lin + H2O => Chsterol c + H+ + Linoleic acid (all cis C18:2) n-6  (lysosome)

114. EC:3.1.1.13 (r1184)
   Cholesterol-ester-arach + H2O => Arachidonic acid + Chsterol c + H+  (lysosome)

115. Amylo-1,6-glucosidase, 4-alpha-glucanotransferase EC:2.4.1.25 (r1391)
   Phosphorylase-limit dextrin (glycogenin-1,6{4[1,4-Glc], 4[1,4-Glc]}) => Glycogenin-G7G1  (cytosol)

116. Amylo-1,6-glucosidase, 4-alpha-glucanotransferase EC:3.2.1.33 (r1392)
   Glycogenin-G7G1 + H2O => D-Glucose + Glycogen, structure 3 (glycogenin-7[1,4-Glc])  (cytosol)

117. Postulated transport reaction (r1290)
   FAD [cytosol] + FADH2 [mitochondria] <=> FAD [mitochondria] + FADH2 [cytosol]

118. Virtual reaction/potential definition (r1319)
   ATP + H2O => ATP-energy + ADP + Phosphate  (cytosol)

119. Virtual reaction/potential definition (r1320)
   ATP + H2O => ATP-energy + ADP + Phosphate  (mitochondria)

120. Virtual reaction/potential definition (r1321)
   NADH <=> NADH-redox-potential + NAD+  (endoplasmic reticulum)

121. Virtual reaction/potential definition (r1322)
   NADH <=> NADH-redox-potential + NAD+  (cytosol)

122. Virtual reaction/potential definition (r1323)
   NADH <=> NADH-redox-potential + NAD+  (mitochondria)

123. Virtual reaction/potential definition (r1324)
   NADH <=> NADH-redox-potential + NAD+  (peroxisome/glyoxysome)

124. EC:2.3.1.86 (r1466)
   4 H+ + Gamma-linolenoyl-CoA + 2 Malonyl CoA + 2 NADPH + 2 O2 => 4 CO2 + 2 CoA + Dihomo-gamma-linolenyl coenzyme A + 2 H2O + 2 NADP+  (endoplasmic reticulum)

125. Virtual reaction/potential definition (r1325)
   NADPH <=> NADPH-redox-potential + NADP+  (endoplasmic reticulum)

126. Virtual reaction/potential definition (r1326)
   NADPH <=> NADPH-redox-potential + NADP+  (cytosol)

127. EC:2.3.1.26 (r1164)
   Chsterol c + Palmitoyl-CoA (n-C16:0CoA) => Cholesterol-ester-palm + CoA  (endoplasmic reticulum)

128. EC:3.1.1.13 (r1172)
   Cholesterol-ester-palm + H2O => Chsterol c + H+ + Hexadecanoate (n-C16:0)  (endoplasmic reticulum)

129. EC:2.3.1.26 (r1165)
   Chsterol c + Trans-Hexadec-2-enoyl-CoA => Cholesterol-ester-palmn + CoA  (endoplasmic reticulum)

130. EC:3.1.1.13 (r1174)
   Cholesterol-ester-palmn + H2O => Chsterol c + H+ + Hexadecenoate (n-C16:1)  (endoplasmic reticulum)

131. EC:2.3.1.26 (r1167)
   Chsterol c + Octadecenoyl-CoA (n-C18:1CoA) => Cholesterol-ester-ol + CoA  (endoplasmic reticulum)

132. EC:3.1.1.13 (r1177)
   Cholesterol-ester-ol + H2O => Chsterol c + H+ + Octadecenoate (n-C18:1)  (endoplasmic reticulum)

133. EC:2.3.1.26 (r1168)
   Chsterol c + Linoleic coenzyme A => Cholesterol-ester-lin + CoA  (endoplasmic reticulum)

134. EC:3.1.1.13 (r1179)
   Cholesterol-ester-lin + H2O => Chsterol c + H+ + Linoleic acid (all cis C18:2) n-6  (endoplasmic reticulum)

135. EC:2.3.1.26 (r1169)
   Chsterol c + Gamma-linolenoyl-CoA => Cholesterol-ester-ala + CoA  (endoplasmic reticulum)

136. EC:3.1.1.13 (r1181)
   Cholesterol-ester-ala + H2O => Chsterol c + H+ + Alpha-Linolenic acid, C18:3, n-3  (endoplasmic reticulum)

137. EC:2.3.1.26 (r1170)
   Chsterol c + Gamma-linolenoyl-CoA => Cholesterol-ester-gla + CoA  (endoplasmic reticulum)

138. EC:3.1.1.13 (r1182)
   Cholesterol-ester-gla + H2O => Chsterol c + H+ + Gamma-linolenic acid  (endoplasmic reticulum)

139. EC:2.3.1.26 (r1171)
   C20:4-CoA + Chsterol c => Cholesterol-ester-arach + CoA  (endoplasmic reticulum)

140. EC:3.1.1.13 (r1183)
   Cholesterol-ester-arach + H2O => Arachidonic acid + Chsterol c + H+  (endoplasmic reticulum)

Genes: Idh1, Idh3a, Idh3b, Idh3g, Idh2, Glyctk, LOC100765484, LOC100765774, Aldh2, LOC100757371, Aldh1b1